Epidermal Growth Factor Receptor-dependent activation of the MAPK signaling pathway
Extracellular-Signal Regulated Kinase: A Central Molecule Driving Epithelial–Mesenchymal Transition in Cancer. Monserrat Olea-Flores, et al. Int J Mol Sci. 2019 Jun;20(12):2885. PMC6627365, Figure 2

Candidate Homo sapiens genes, from OCR of the figure and alias matching: EGF, EGFR, CR2, GRB2
